Left side:
- an N-acyl-(4R)-4-hydroxysphinganine [N-acylphytosphingosine]: CHEBI:31998; formula C19H38NO4R, charge 0; SMILES *C(=O)N[C@@H](CO)[C@H](O)[C@H](O)CCCCCCCCCCCCCC
- H2O [water]: CHEBI:15377; formula H2O, charge 0; SMILES O
Right side:
- (4R)-hydroxysphinganine [phytosphingosine(1+)]: CHEBI:64124; formula C18H40NO3, charge 1; SMILES CCCCCCCCCCCCCC[C@@H](O)[C@@H](O)[C@@H]([NH3+])CO
- a fatty acid [fatty acid anion]: CHEBI:28868; formula CO2R, charge -1; SMILES *C(=O)[O-]
Reaction SMILES (left to right): *C(=O)N[C@@H](CO)[C@H](O)[C@H](O)CCCCCCCCCCCCCC.[H]O[H]>>CCCCCCCCCCCCCC[C@@H](O)[C@@H](O)[C@@H]([NH3+])CO.*C(=O)[O-]
Status: approved, chemically balanced.

Enzymes curated in Swiss-Prot (4 proteins, 4 organisms):
- Homo sapiens (Human): ACER3, Alkaline ceramidase 3 (Q9NUN7; physiological direction left-to-right; experimental; PMID:11356846, PMID:20068046)
- Mus musculus (Mouse): Acer3, Alkaline ceramidase 3 (Q9D099; physiological direction left-to-right; experimental; PMID:26474409)
- Mycobacterium tuberculosis (strain ATCC 25618 / H37Rv): Rv0669c, Neutral ceramidase (O06769; experimental; PMID:20139604)
- Saccharomyces cerevisiae (strain ATCC 204508 / S288c) (Baker's yeast): YPC1, Alkaline ceramidase YPC1 (P38298; physiological direction right-to-left; experimental; PMID:11694577)

Literature: PMID:11356846, PMID:11694577, PMID:20139604

These participants make up RHEA:33555: an N-acyl-(4R)-4-hydroxysphinganine + H2O = (4R)-hydroxysphinganine + a fatty acid
Cross-references: Reactome R-HSA-428262.6
Specific form of: an N-acyl-sphingoid base + H2O = a sphingoid base + a fatty acid (RHEA:78455)
General form of 8 reaction(s):
- N-hexadecanoyl-(4R)-hydroxysphinganine + H2O = (4R)-hydroxysphinganine + hexadecanoate (RHEA:33755)
- N-hexacosanoyl-(4R)-hydroxysphinganine + H2O = hexacosanoate + (4R)-hydroxysphinganine (RHEA:33835)
- N-tetracosanoyl-(4R)-hydroxysphinganine + H2O = tetracosanoate + (4R)-hydroxysphinganine (RHEA:33847)
- N-dodecanoyl-(4R)-hydroxysphinganine + H2O = (4R)-hydroxysphinganine + dodecanoate (RHEA:41303)
- N-octadecanoyl-(4R)-hydroxysphinganine + H2O = (4R)-hydroxysphinganine + octadecanoate (RHEA:45012)
- N-(11Z-eicosenoyl)-(4R)-hydroxysphinganine + H2O = (11Z)-eicosenoate + (4R)-hydroxysphinganine (RHEA:45364)
- N-(9Z-octadecenoyl)-(4R)-hydroxysphinganine + H2O = (4R)-hydroxysphinganine + (9Z)-octadecenoate (RHEA:45368)
- N-(5Z,8Z,11Z,14Z-eicosatetraenoyl)-(4R)-hydroxysphinganine + H2O = (4R)-hydroxysphinganine + (5Z,8Z,11Z,14Z)-eicosatetraenoate (RHEA:45380)
